Reaction: UDP + G00155 = G00154 + UDP-D-galactose
Not balanced or not checked.
Compounds:
- UDP (MNXM1102130; keggG:G10619)
- G00155 (MNXM11618; keggG:G00155)
- G00154 (MNXM726727; keggG:G00154)
- UDP-D-galactose (MNXM741191; keggG:G10609)

The same reaction in each source database:
- KEGG: UDP-D-galactose + G00154 <=> UDP + G00155

Names: xylosylprotein 4-beta-galactosyltransferase
EC numbers: 2.4.1.133 (xylosylprotein 4-beta-galactosyltransferase)
Source identifiers: KEGG R05926
MetaNetX MNXR109950
